Curated chemical-gene interactions, Comparative Toxicogenomics Database (part 3 of 37)
Organism: Homo sapiens

- CELSR2, CELSR3, CENATAC, CEND1, CENPA, CENPBD1P, CENPC, CENPF, CENPH, CENPN, CENPS, CENPU, CENPV, CENPW, CENPX, CEP104, CEP112, CEP126, CEP135, CEP15, CEP162, CEP170B, CEP19, CEP192, CEP20, CEP41, CEP43, CEP55, CEP57, CEP63, CEP68, CEP70, CEP76, CERK, CERS1, CERS2, CES2, CETN3, CFAP20DC, CFAP300, CFAP44, CFAP91, CFAP92, CFAP95, CFAP97, CFD, CFDP1, CFL2, CFLAR, CGGBP1, CGNL1, CGREF1, CHAC1, CHAC2, CHCHD10, CHCHD3, CHCHD6, CHCHD7, CHD1L, CHD2, CHD3, CHD9, CHEK1, CHERP, CHGA, CHGB, CHI3L1, CHL1, CHL1-AS2, CHLSN, CHML, CHMP1B, CHMP2A, CHMP3, CHMP4A, CHMP4B, CHP2, CHRDL1, CHRM3, CHRNA3, CHRNA5, CHRNA9, CHST1, CHST11, CHST12, CHST15, CHST2, CHST3, CHST4, CHST8, CHSY1, CHSY3, CHTF8, CHTOP, CHURC1, CIAO2B, CIART, CIB2, CILP2, CIMAP3, CINP, CIP2A, CIPC, CIRSR, CISD1, CISD3, CITED1, CKAP4, CKB, CKLF, CKS2, CLASP2, CLCC1, CLCN3, CLCN4, CLCN5, CLDN10, CLDN11, CLDN18, CLDN23, CLDN7, CLEC10A, CLEC11A, CLEC16A, CLEC4D, CLGN, CLHC1, CLIC1, CLIC4, CLIC6, CLINT1, CLIP1, CLIP3, CLK2, CLMN, CLMP, CLN3, CLN6, CLN8, CLPTM1L, CLPX, CLSTN2, CLSTN3, CLTA, CLTB, CLTC, CLTRN, CLU, IFT38, CLUH (PMID 25979313)
- CLUL1, CLXN, CLYBL, CMBL, CMC2, CMKLR1, CMPK1, CMTM3, CMTM4, CMTM7, CMTM8, CMTR2, CNBP, CNDP2, CNEP1R1, CNFN, CNGA1, CNIH3, CNKSR1, CNKSR2, CNKSR3, CNMD, CNN1, CNNM2, CNOT1, CNOT2, CNOT6L, CNOT7, CNOT8, CNOT9, CNPPD1, CNPY2, CNPY3, CNPY4, CNRIP1, CNST, CNTLN, CNTN1, CNTN2, CNTNAP1, CNTNAP2, CNTRL, COA3, COCH, COG1, COIL, COL11A1, COL12A1, COL13A1, COL14A1, COL15A1, COL1A1, COL1A2, COL22A1, COL23A1, COL24A1, COL3A1, COL4A1, COL5A3, COL6A1, COL8A2, COL9A1, COL9A2, COL9A3, COLGALT2, COMMD1, COMMD3, COMMD7, COMMD8, COMMD9, COMP, COMT, COMTD1, COPB1, COPB2, COPRS, COPS3, COPS6, COPS7A, COPS8, COPS9, COPZ1, COQ10A, COQ2, COQ3, COQ5, COQ7, CORO1A, CORO1C, CORO2A, CORO6, COTL1, COX10, COX14, COX16, COX18, COX20, COX5B, COX6B1, COX6C, COX7A2, COX7B, COX8A, COXFA4L3, CPAMD8, CPE, CPED1, CPLX1, CPM, CPN1, CPNE2, CPNE4, CPNE8, CPOX, CPS1, CPSF2, CPSF6, CPSF7, CPT1A, CPT2, CPVL, CPXM2, CPZ, CR1L, CRABP1, CRABP2, CRAMP1, CRAT, CRB1, CREB1, CREB3, CREB3L2, CREB3L4, CREBBP, CREBRF, CREBZF, CREG1, CRELD1, CREM, CRH, CRHBP, CRIM1, CRIP1, CRIP2, CRIP3, CRIPT, CRISPLD1, CRLF1, CRLF3, CRMP1 (PMID 25979313)
- CRNDE, CRNKL1, CROT, CRTAC1, CRTAP, CRTC3, CRY1, CRYBA4, CRYBG1, CRYBG2, CRYBG3, CRYL1, CRYM, CRYZL1, CSDE1, CSMD3, CSNK1D, CSNK1E, CSNK2A1, CSNK2A2, CSPG5, CSPP1, CSRNP2, CSRNP3, CSRP2, CST1, CST3, CSTF2, CSTF2T, CSTF3, CSTPP1, CTBP2, CTBS, CTCF, CTCFL, CTH, CTHRC1, CTNNA1, CTNNA2, CTNNAL1, CTNNBL1, CTNND1, CTNND2, CTNS, CTPS1, CTPS2, CTR9, CTSB, CTSC, CTSH, CTSK, CTSL, CTSO, CTSZ, CUEDC1, CUEDC2, CUL1, CUL2, CUL4A, CUL4B, CUL7, CUTALP, CUX2, CUZD1, CWC15, CWC22, CWF19L2, CX3CL1, CXCL12, CXCL3, CXCL5, CXCL6, CXCR4, CXXC1, CXXC5, CYB561, CYB5A, CYB5D1, CYB5D2, CYB5R3, CYB5R4, CYB5R5, CYBRD1, CYCS, CYFIP1, CYFIP2, CYLD, CYP19A1, CYP1A1, CYP20A1, CYP26A1, CYP27A1, CYP27C1, CYP2R1, CYP2U1, CYP39A1, CYP46A1, CYP51A1, CYRIA, CYS1, CYSTM1, CYTH1, CYTH2, CYTL1, CYYR1, CZIB, DAAM2, DAB2, DACH1, DACH2, DAD1, DAG1, DANCR, DAPK1, DARS2, DAW1, DAZL, DBH, DBN1, DBNL, DBT, DCAF12L1, DCAF13, DCAF15, DCAF4, DCAF5, DCAF7, DCAKD, DCLRE1B, DCP1A, DCP1B, DCPH1, DCTD, DCTN3, DCTN4, DCTN5, DCTN6, DCTPP1, DCUN1D1, DCUN1D4, DCX, DCXR, DDAH1, DDAH2, DDB2, DDC, DDHD1, DDHD2, DDIT3, DDIT4 (PMID 25979313)
- DDN, DDR2, DDRGK1, DDT, DDX10, DDX19A, DDX20, DDX21, DDX25, DDX39A, DDX39B, DDX42, DDX46, DDX47, DDX49, DDX51, DDX52, DDX55, DDX56, DDX59, DEDD, DENND11, DENND1A, DENND4A, DENND4B, DENND6A, DENR, DEPDC1, DEPDC7, DERA, DERL2, DESI1, DFFA, DGAT1, DGAT2, DGCR8, DGKI, DGKZ, DGLUCY, DGUOK, DHCR7, DHFR2, DHPS, DHRS12, DHRS13, DHRS2, DHRS3, DHRS4-AS1, DHRS7, DHRS7B, DHTKD1, DHX33, DHX37, DHX40, DHX57, DIABLO, DIAPH1, DIAPH2, DIAPH3, DICER1, DIO1, DIPK1A, DIRAS3, DIS3L, DISP3, DIXDC1, DKC1, DKK1, DKK3, DKK4, DLAT, DLEU1, DLG2, DLG3, DLG5, DLGAP1-AS1, DLGAP5, DLK1, DLL1, DLL3, DLX1, DLX2, DLX3, DLX4, DLX6, DMAC1, DMAC2, DMC1, DMKN, DMXL2, DNAAF11, DNAAF3, DNAAF4, DNAAF5, DNAH2, DNAI3, DNAJA1, DNAJA4, DNAJB11, DNAJB12, DNAJB14, DNAJB6, DNAJB9, DNAJC1, DNAJC12, DNAJC15, DNAJC16, DNAJC19, DNAJC2, DNAJC3, DNAJC4, DNAJC7, DNALI1, DNASE1L1, DNASE2, DNER, DNLZ, DNM1, DNM3, DNMBP, DNMT3A, DNMT3B, DNMT3L, DNPH1, DOC2A, DOCK1, DOCK10, DOCK2, DOCK4, DOCK6, DOCK7, DOK3, DOK5, DOK6, DONSON, DOP1B, DORIP1, DPAGT1, DPCD, DPF1, DPF2, DPH3, DPH5, DPH7, DPM1, DPP10, DPP3, DPP4, DPP6, DPP8 (PMID 25979313)
- DPP9, DPPA4, DPPA5, DPY19L1, DPY19L3, DPYD, DPYSL5, DRAIC, DRAM2, DRAXIN, DRC11, DRC8, DROSHA, DSC2, DSCAML1, DSCC1, DSE, DSEL, DSG2, DSN1, DSTYK, DTD1, DTD2, DTNA, DTNB, DTNBP1, DTWD1, DTX1, DTX3L, DUBR, DUS3L, DUSP11, DUSP12, DUSP16, DUSP18, DUSP23, DUSP26, DUSP28, DUSP3, DUSP4, DUSP5, DUSP6, DUT, DVL3, DYM, DYNC1I1, DYNC1LI1, DYNC1LI2, DYNC2H1, DYNC2I1, DYNC2I2, DYNLL2, DYNLRB1, DYRK1A, DYRK2, DYRK3, DZANK1, DZIP1, DZIP3, E2F1, E2F2, E2F3, E2F4, E2F5, E2F8, E4F1, EAF1, EAF2, EBAG9, EBF1, EBF2, EBF3, EBLN2, EBNA1BP2, EBP, ECEL1, ECH1, ECHDC3, ECI1, ECI2, ECPAS, ECRG4, ECSCR, EDA, EDN1, EDNRA, EDNRB, EDNRB-AS1, EEF1A1, EEF1A2, EEF1E1, EEF2, EEF2K, EEFSEC, EEIG1, EEIG2, EFEMP1, EFEMP2, EFHC1, EFHC2, EFHD1, EFHD2, EFL1, EFNA1, EFNA3, EFNA4, EFNB2, EFR3A, EFS, EGF, EGFEM1P, EGFL6, EGFL7, EGFL8, EGFLAM, EGLN1, EGLN3, EGR1, EGR2, EGR3, EHD2, EHD3, EHD4, EIF1, EIF2A, EIF2AK1, EIF2AK2, EIF2D, EIF2S1, EIF3D, EIF3G, EIF3J, EIF3J-DT, EIF4A2, EIF4E2, EIF4E3, EIF4EBP2, EIF4ENIF1, EIF4G1, EIF4G2, EIF5, EIF5A, EIF5A2, EIF5B, ELAC1, ELAC2, ELAPOR1, ELAPOR2, ELAVL1, ELAVL2 (PMID 25979313)
- ELAVL3, ELAVL4, ELF4, ELFN1, ELL2, ELL3, ELMO2, ELMOD1, ELOA-AS1, ELOVL2, ELOVL4, ELOVL5, ELOVL6, ELP2, ELP3, ELP4, ELP5, EMC10, EMCN, EMG1, EMILIN3, EML1, EML6, EMP1, EMP2, EMX2, ENAH, ENC1, ENHO, ENKD1, ENO2, ENOPH1, ENOSF1, ENOX1, ENPP1, ENPP4, ENPP6, ENTPD2, ENTPD4, ENTPD7, ENTREP1, ENTREP2, ENY2, EOGT, EOMES, EP300, EPB41, EPB41L1, EPB41L2, EPB41L3, EPB41L4A, EPB41L4A-AS1, EPB41L5, EPC1, EPC2, EPCAM, EPDR1, EPHA2, EPHA4, EPHA5, EPHA7, EPHB1, EPHB2, EPHX3, EPHX4, EPM2A, EPM2AIP1, EPN2, EPN3, EPOP, EPOR, EPS15, EPS15L1, EPS8, ERAP1, ERBB2, ERBB3, ERBIN, ERC1, ERC2, ERCC1, ERCC5, ERCC8, ERF, ERFE, ERG, ERG28, ERGIC3, ERI1, ERI2, ERICH3, ERICH4, ERLEC1, ERLIN1, ERLIN2, ERMAP, ERMARD, ERMP1, ERO1A, ERO1B, ERP44, ERRFI1, ERVMER34-1, ESD, ESRG, ESRP1, ESRP2, ESRRA, ESRRG, ESX1, ESYT1, ETF1, ETFA, ETFB, ETFBKMT, ETFDH, ETHE1, ETNPPL, ETS1, ETS2, ETV5, EVI5L, EVL, EWSR1, EXO1, EXOC7, EXOG, EXOSC4, EXOSC5, EXPH5, EXT2, EXTL2, EYA2, EYA4, EZH1, EZH2, EZR, F10, F11R, F12, F13A1, F2, F2R, F2RL2, F5, F7, FABP7, FADS1, FADS2, FADS3 (PMID 25979313)
- FAF1, FAH, FAHD1, FAHD2A, FAIM, FAM110A, FAM110B, FAM110C, FAM111A, FAM114A1, FAM114A2, FAM117A, FAM117B, SIRAL1, FAM120AOS, FAM131B, FAM133A, TIMCC, FAM13A, FAM13B, FAM149A, FAM162A, FAM162B, FAM167A, FAM169A, FAM171A1, FAM174B, FAM177A1, FAM181B, FAM184A, FAM193A, FAM199X, FAM204A, FAM20A, FAM20C, MIMS2, FAM216A, FAM217B, FAM219A, FAM219B, FAM222A, FAM229B, FAM234B, FAM241A, FAM241B, FAM32A, FAM43A, FAM43B, FAM50B, FAM53C, FAM76B, FAM78A, SACK1D, FAM89A, FAM8A1, TSLIG3A, FAN1, FANCC, FANCI, FAR2, FARSB, FAS, FASTKD1, FASTKD2, FAT3, FAT4, FAXDC2, FBLL1, FBLN1, FBLN2, FBLN7, FBN1, FBN3, FBXL15, FBXL16, FBXL17, FBXL2, FBXL20, FBXL21P, FBXL5, FBXO16, FBXO17, FBXO2, FBXO21, FBXO25, FBXO28, FBXO3, FBXO30, FBXO33, FBXO38, FBXO41, FBXO42, FBXO43, FBXO45, FBXO46, FBXO5, FBXO6, FBXO7, FBXW4, FCGRT, FCN3, FCSK, FDFT1, FDPS, FDX1, FECH, FEM1C, FENDRR, FER, FERRY3, FEZ1, FEZ2, FEZF2, FGA, FGB, FGD4, FGD5, FGD5-AS1, FGF12, FGF13, FGF14, FGF14-AS2, FGF18, FGF19, FGF2, FGF8, FGFBP3, FGFR1, FGFR2, FGFR3, FGG, FGGY, FH, FHDC1, FHIP1A, FHIP2A, FHIT, FHL1, FHL2, FHOD1, FIBCD1, FIBIN, FIBP, FIG4, FIGNL1, FILIP1L, FIP1L1, FIS1, FJX1, FKBP10 (PMID 25979313)
- FKBP1A, FKBP1B, FKBP4, FKBP5, FKBP7, FKRP, FKTN, FLII, FLOT1, FLOT2, FLRT1, FLT1, FLVCR1-DT, FLVCR2, FMC1, FMN1, FMN2, FMNL3, FMOD, FN1, FNBP1, FNBP4, FNDC1, FNDC10, FNDC11, FNDC3A, FNDC3B, FNDC4, FNDC5, FNTA, FNTB, FOCAD, FOLR1, FOXA2, FOXA3, FOXD1, FOXD3, FOXE3, FOXF1, FOXF2, FOXH1, FOXJ1, FOXJ3, FOXK1, FOXL2, FOXN3-AS1, FOXO1, FOXP1, FOXP1-IT1, FOXP4, FOXQ1, FOXRED1, FPGT, FRAS1, FREM2, FRG1, FRMD3, FRMD4A, FRMD6, FRMD6-AS1, FRY, FSAF1, FSCN1, FSD1, FSIP1, FST, FSTL1, FTH1, FTO, FTSJ1, FTSJ3, FUBP1, FUCA1, FUT4, FUT8, FUT8-AS1, FUZ, FXN, FXR1, FXR2, FXYD6, FXYD7, FYTTD1, FZD10, FZD10-AS1, FZD2, FZD5, FZD6, FZD8, G6PD, GAB1, GABBR1, GABBR2, GABPA, GABPB1, GABPB1-AS1, GABRA2, GABRA5, GABRB1, GABRB2, GABRB3, GABRG2, GAD1, GADD45B, GAL, GAL3ST4, GALC, GALE, GALNS, GALNT1, GALNT10, GALNT11, GALNT12, GALNT14, GALNT16, GALNT18, GALNT2, GALNT7, GALP, GAMT, GANC, GAP43, GAR1, GAREM1, GARIN1B, GARIN5A, GARRE1, GARS1, GART, GAS2, GAS6, GAS7, GASK1A, GATA5, GATA6, GATA6-AS1, GATAD1, GATAD2B, GATC, GATM, GBE1, GBP1, GBP2, GBX2, GCA, GCAT, GCC1, GCC2, GCH1, GCHFR (PMID 25979313)
- GCK, GCN1, GCNT1, GCNT2, GCOM1, GDAP1, GDAP1L1, GDE1, GDF15, GDF3, GDF5, GDI2, GDPD1, GDPD2, GDPD5, GEM, GEMIN4, GEMIN6, GET1, GET4, GFER, GFOD1, GFOD3P, GFPT2, GFRA1, GFRA2, GFUS, GGA2, GGACT, GGCT, GGH, GGNBP2, GGPS1, GID4, GID8, GIGYF2, GINS2, GINS3, GIP, GIPC1, GIT2, GJA3, GJA4, GJB2, GJC1, GJD3, GK5, GKAP1, GLA, GLB1L2, GLCCI1, GLCE, GLDC, GLI3, GLIPR1, GLIS2, GLIS3, GLMN, GLO1, GLRX, GLRX2, GLRX3, GLRX5, GLS, GLS2, GLT1D1, GLT8D1, GLT8D2, GLTP, GLUD1, GLUL, GLYATL1, GM2A, GMDS, GMEB1, GMEB2, GMFB, GMIP, GMNN, GMPPA, GMPPB, GMPR, GNA11, GNA12, GNA14, GNAI1, GNAI3, GNAO1, GNAZ, GNB2, GNB5, GNE, GNG11, GNG2, GNG3, GNG4, GNG7, GNG8, GNGT1, GNL1, GNL2, GNL3, GNL3L, GNPDA1, GNS, GOLGA1, GOLGA3, GOLGA5, GOLM1, GOLPH3L, GOLT1B, GON7, GORAB, GOSR1, GOT1, GOT2, GPAA1, GPALPP1, GPAM, GPAT3, GPATCH2, GPATCH2L, GPATCH4, GPATCH8, GPBAR1, GPBP1L1, GPC2, GPC3, GPC4, GPC6, GPCPD1, GPD1L, GPHN, GPKOW, GPLD1, GPM6B, GPN1, GPR137B, GPR137C, GPR143, GPR153, GPR155, GPR158, GPR160, GPR19, GPR20, GPR3, GPR37, GPR4, GPR83 (PMID 25979313)
- GPR85, GPRASP1, GPRASP2, GPRC5B, GPRC5C, GPSM1, GPSM2, GPX3, GPX7, GPX8, GRAMD1C, GRAMD4, GRASLND, GRB10, GRB14, GREM1, GREM2, GRHL1, GRHL2, GRIA1, GRIA2, GRIA3, GRIA4, GRIN2A, GRIP1, GRK3, GRK4, GRK5, GRM3, GRN, GRP, GSAP, GSC, GSDMD, GSDME, GSE1, GSEC, GSK3B, GSPT2, GSS, GSTA4, GSTCD, GSTO1, GSTO2, GSTT1, GSTZ1, GTF2A2, GTF2E1, GTF2H1, GTF2H5, GTF2I, GTF2IRD1, GTF3A, GTF3C3, GTPBP4, GTPBP8, GTSF1, GUCA1A, GUCD1, GUCY1B1, GULP1, GXYLT2, GYG1, GYG2, GZF1, H1-0, H1-10, H19, H2AJ, H2AX, H2AZ2, H2BC12, H2BC21, H2BC5, H3-3B, H6PD, HABP2, HABP4, HACD4, HACE1, HACL1, HACL2, HADH, HADHA, HAGH, HAGHL, HAND1, HAPLN4, HAPSTR1, HARS1, HARS2, HAS2, HAS3, HAT1, HAUS4, HBD, HBEGF, HBP1, HBQ1, HCCS, HCFC1, HCFC1R1, HCG11, HCG18, HCG4, HCK, HCP5, HDAC1, HDAC5, HDAC7, HDDC2, HDDC3, HDGF, HDGFL3, HDHD2, HDHD5, HDLBP, HDX, HEATR6, HEBP1, HECA, HECTD2, HECTD3, HECW2, HELB, HELLS, HENMT1, HEPH, HERC5, HERPUD1, HERPUD2, HES4, HES5, HESX1, HEXA, HEXB, HEXD, HEXIM1, HEXIM2, HEY1, HEY2, HGF, HGSNAT, HHAT, HHATL, HHEX, HIBADH, HIBCH, HIC2, HIF1A (PMID 25979313)
- HIF1AN, HIF3A, HIGD1A, HIGD2A, HINT2, HIVEP1, HJURP, HK2, HLA-A, HLA-B, HLA-C, HLA-DMA, HLA-DPA1, HLA-DPB1, HLA-DQB1, HLA-DRA, HLA-DRB1, HLA-E, HLA-F, HLA-G, HLA-J, HLCS, HLF, HLTF, HLX, HM13, HMCN1, HMG20A, HMG20B, HMGA2, HMGB3, HMGCR, HMGCS1, HMGCS2, HMGN3, HMGN3-AS1, HMGN5, HMGXB4, HMMR, HMOX1, HMOX2, HNF1B, HNRNPA2B1, HNRNPA3, HNRNPC, HNRNPH3, HNRNPLL, HNRNPM, HNRNPU, HOGA1, HOMER3, HOMEZ, HOOK1, HOOK2, HOOK3, HOPX, HOTAIRM1, HOXA1, HOXA3, HOXB4, HOXB5, HOXB6, HOXB8, HOXC10, HOXC13, HOXC8, HOXD1, HPCAL1, HPCAL4, HPDL, HPGD, HPN, HPS3, HPS4, HPS5, HPX, HRAS, HRH1, HS1BP3, HS2ST1, HS3ST4, HS6ST2, HS6ST3, HSBP1, HSBP1L1, HSD11B1L, HSD17B1, HSD17B12, HSD17B4, HSD17B8, HSD3B7, HSDL1, HSDL2, HSF2, HSPA12A, HSPA2, HSPA4, HSPA4L, HSPA5, HSPA9, HSPBAP1, HSPH1, HTATIP2, HTR1E, HTR2C, HTR3A, HTR7P1, HTRA1, HTRA2, HUNK, HUS1, HYAL1, HYI, HYLS1, HYPK, IAH1, ICAM2, ICAM3, ICAM4, ICE2, ICMT-DT, ID2, ID3, ID4, IDE, IDI1, IDO1, IDS, IER2, IER3, IER5L, IFI16, IFI27L1, IFI30, IFI6, IFIT1, IFIT2, IFIT3, IFIT5, IFITM1, IFNAR2, IFNGR2, IFRD1, IFT22, IFT25, IFT43, IFT46, IFT57, IFT70A, IFT80 (PMID 25979313)
- IFT81, IFT88, IGBP1, IGDCC3, IGDCC4, IGF1, IGF1R, IGF2BP1, IGF2BP3, IGF2R, IGFBP2, IGFBP4, IGFBP5, IGFBP6, IGFL1, IGHMBP2, IGLON5, IGSF1, IGSF11, IGSF21, IGSF3, IGSF9, IGSF9B, IKZF4, IKZF5, IL12RB2, IL13RA1, IL17D, IL17RB, IL17RD, IL1A, IL1R1, IL1RAP, IL1RAPL1, IL24, IL27RA, ILF3, ILKAP, IMMP1L, IMPA2, IMPDH1, INA, INAFM1, INAFM2, ING3, ING4, ING5, INHBE, INKA2-AS1, INO80B, INO80C, INO80D, INPP4B, INPP5F, INPP5K, INPPL1, INSIG1, INSIG2, INSM1, INSR, INSYN1, INTS13, INTS14, INTS6, INTS7, INTS8, IP6K2, IP6K3, IPO4, IPO5P1, IPO9, KLHL27, SNHG14, IQCB1, IQCE, IQCH-AS1, IQCK, IQGAP2, IQSEC1, IRAK1, IRF1, IRF2, IRF2BP2, IRF2BPL, IRF7, IRF9, IRGQ, IRX1, IRX3, ISCA1, ISG15, ISG20L2, ISL1, ISOC2, IST1, ISY1, ITCH, ITFG2, ITGA2, ITGA6, ITGB1BP1, ITGB3BP, ITGB8, ITIH1, ITIH2, ITIH5, ITM2A, ITM2C, ITPA, ITPKB, ITPR1, ITPR3, ITPRIPL2, ITSN1, IVD, IVNS1ABP, JADE1, JADE2, JADE3, JAG2, JAK1, JAKMIP1, JAM3, JARID2, JAZF1, JMJD1C, JMJD1C-AS1, JMJD6, JOSD1, JPH1, JPH3, JPH4, JPT1, JPT2, JRKL, JUN, ANOS1, KALRN, KANK1, KANK2, KANK3, KANK4, KANSL1, KANSL1-AS1, KANSL1L, KANSL2, KANSL3, KARS1, KAT6B, KAT8 (PMID 25979313)
- KATNAL2, KATNB1, KBTBD11, KBTBD2, KBTBD4, KBTBD6, KBTBD8, KCMF1, KCNA1, KCNA5, KCNB1, KCNC1, KCNE5, KCNG1, KCNG3, KCNH2, KCNH8, KCNJ10, KCNJ12, KCNJ13, KCNJ4, KCNJ6, KCNJ8, KCNK1, KCNK10, KCNK12, KCNK6, KCNMB4, KCNN1, KCNN2, KCNN3, KCNQ2, KCNS3, KCNT2, KCTD1, KCTD11, KCTD12, KCTD13, KCTD15, KCTD2, KCTD21, KDM1B, KDM2A, KDM2B, KDM3A, KDM3B, KDM4A, KDM4B, KDM4C, KDM5B, KDM5C, KDM6A, KDM6B, KDR, KEAP1, KERA, KHDC1, KHDC4, KHK, KHNYN, KIAA0319L, KIAA0513, KIAA0753, KIAA0930, KIAA1191, KIAA1549, KIDINS220, KIF13A, KIF15, KIF16B, KIF1A, KIF1C, KIF20A, KIF26A, KIF2A, KIF2C, KIF3B, KIF3C, KIF5B, KIF5C, KIF9, KIFBP, KIFC2, KISS1R, KIT, KIZ, KLB, KLC3, KLF13, KLF15, KLF3, KLF3-AS1, KLF6, KLF9, KLHDC10, KLHDC2, KLHDC8B, KLHDC9, KLHL12, KLHL13, KLHL18, KLHL21, KLHL23, KLHL28, KLHL29, KLHL3, KLHL35, KLHL4, KLHL40, KLHL42, KLHL5, KLHL7, KLHL8, KLHL9, KLK10, KLK8, KLKB1, KMT2C, KMT2E, KMT5B, KNDC1, KNL1, KNSTRN, KNTC1, KPNA1, KRABD4, KRABD5, KRCC1, KREMEN1, KREMEN2, KRT10, KRT10-AS1, KRT17, KRT19, KRT222, KRT23, KRT9, KRTAP2-3, KRTCAP3, KRTDAP, L1CAM, L1TD1, L2HGDH, L3HYPDH, L3MBTL2, L3MBTL3, L3MBTL4, LACC1, LACTB, LACTB2 (PMID 25979313)
- LAGE3, LAMA2, LAMA4, LAMB1, LAMB2, LAMB3, LAMC1, LAMC3, LAMP1, LAMP3, LAMP5, LAMTOR2, LAMTOR3, LANCL1, LANCL2, LAPTM4A, LAPTM4B, LAPTM5, LARGE1, LARP4B, LARP6, LARP7, LARS1, LAS1L, LASP1, LATS2, LAYN, LBR, LCK, LCMT1, LCMT2, LCOR, LDAH, LDB1, LDB2, LDB3, LDLR, LDLRAD4, LDLRAP1, LEFTY1, LEMD1, LEMD3, LEO1, LEPR, LEPROTL1, LETM1, LETMD1, LGALS1, LGALS3, LGALS3BP, LGALS8, LGALSL, LGI1, LGMN, LGR4, LGR5, LGR6, LHFPL2, LHFPL4, LHFPL6, LHPP, LHX1, LHX2, LHX8, LIAT1, LIFR, LIG3, LIG4, LIMA1, LIMCH1, LIMD1, LIMK2, LIN37, LIN7A, LIN9, LINC00173, LINC00261, LINC00294, LINC00309, LINC00339, LINC00458, LINC00460, LINC00472, LINC00479, LINC00526, LINC00540, LINC00630, LINC00632, LINC00664, LINC00673, LINC00698, LINC00900, LINC00926, LINC00963, LINC01003, LINC01094, LINC01234, LINC01549, LINC02901, LINGO2, LIPA, LIPT1, LITAF, LLGL1, LLGL2, LLPH, LMAN1, LMF1, LMLN, LMNA, LMNB1, LMNB2, LMO1, LMO2, LMO3, LMO4, LMO7, LMOD2, LMX1A, LNP1, LONP1, LONP2, LONRF1, LONRF2, LOXL1, LOXL1-AS1, LOXL2, LOXL3, LPAR1, LPAR2, LPAR4, LPAR6, LPCAT1, LPCAT2, LPCAT3, LPCAT4, LPIN1, LPL, LPP, LRAT, LRATD2, LRBA, LRCH2, LRFN1, LRIF1, LRIG2, LRMDA, LRP11, LRP1B, LRP2 (PMID 25979313)
- LRP5, LRP8, LRPPRC, LRRC10B, LRRC15, LRRC17, LRRC2, LRRC20, LRRC32, LRRC37B, LRRC3B, LRRC4, LRRC41, LRRC42, LRRC49, LRRC55, LRRC73, LRRC75A, LRRC75B, LRRC77P, LRRC8C, LRRC8D, LRRCC1, LRRFIP1, LRRK1, LRRN3, LRRN4, LRRTM1, LRRTM4, LRTM1, LSAMP, LSG1, LSM14A, LSM14B, LSM4, LSM5, LSM8, LSMEM1, LSR, LTA4H, LTBP1, LTBP2, LTV1, LUC7L, LXN, LY75, LYAR, LYN, LYPD1, LYPLAL1, LYRM4, LYRM7, LYSMD3, LYST, LZTFL1, LZTS1, LZTS2, LZTS3, MAB21L2, MACC1, MACF1, MACO1, MACROD1, MACROD2, MACROH2A1, MACROH2A2, MAEA, MAEL, MAF, MAFB, MAFF, MAFG, MAGEA4, MAGEB1, MAGED1, MAGED2, MAGEL2, MAGI2, MAGI3, MAGOH, MAGT1, MAL, MAL2, MALAT1, MALSU1, MALT1, MAMDC2, MAML1, MAML3, MAMLD1, MAN1A2, MAN1C1, MAN2A1, MAN2A2, MAN2B2, MANBA, MANBAL, MANEAL, MANSC1, MAOA, MAOB, MAP1A, MAP1B, MAP1LC3A, MAP1LC3B, MAP2, MAP2K4, MAP3K1, MAP3K11, MAP3K14, MAP3K20, MAP3K4, MAP3K5, MAP3K7, MAP3K8, MAP4K1, MAP4K3, MAP4K4, MAP4K5, MAP6D1, MAP7, MAP7D1, MAP7D2, MAP9, MAPK10, MAPK11, MAPK14, MAPK6, MAPK7, MAPKAPK3, MAPKAPK5, MAPKAPK5-AS1, MAPRE1, MAPRE2, MAPT, MARCHF1, MARCHF2, MARCHF5, MARCHF7, MARCHF9, MARCKS, MARF1, MARK1, MARK4, MARVELD1, MARVELD3, MASP1, MAT2B, MATCAP2, MATK (PMID 25979313)
- MATN2, MATN3, MAU2, MAVS, MAX, MAZ, MB21D2, MBD3, MBD5, MBD6, MBLAC1, MBNL1-AS1, MBNL3, MBOAT1, MBP, MCAM, MCCC2, MCF2L, MCL1, MCM10, MCM3AP-AS1, MCM5, MCM7, MCOLN1, MCPH1, MCRIP2, MCTP1, MCUB, MCUR1, MDC1, MDFI, MDFIC, MDH1, MDH1B, MDH2, MDM2, ME1, ME2, ME3, MEAF6, MEAK7, MECOM, MECP2, MED10, MED11, MED12, MED13, MED13L, MED17, MED23, MED24, MED26, MED28, MED30, MED31, MED7, MED8, MEDAG, MEGF10, MEGF11, MEIOB, MEIOC, MEIS1, MEIS2, MELK, MELTF, MELTF-AS1, MEOX1, MEPCE, MEST, METAP1, METRN, METRNL, METTL13, METTL16, METTL18, METTL21A, METTL22, METTL23, METTL25, METTL26, METTL5, METTL6, METTL8, METTL9, MEX3A, MEX3B, MEX3C, MFAP2, MFAP3, MFAP3L, MFAP4, MFN1, MFNG, MFSD1, MFSD12, MFSD6, MGA, MGARP, MGAT4A, MGST1, MGST3, MICA, MICAL1, MICALL1, MICB, MICOS10, MICU1, MICU2, MID1IP1, MID2, MIDN, MIEN1, MIER3, MIF, MIF4GD, MINAR1, MINDY2, MINDY3, MINPP1, MIPEP, MIPOL1, MIR100HG, MIR17HG, MIR1915HG, MIR9-3HG, MIX23, MIXL1, MKI67, MKKS, MKNK1, MKNK2, MKRN1, MKRN2, MLEC, MLF1, MLH1, MLH3, MLLT11, MLLT3, MMAA, MMAB, MMD, MMEL1, MMP13, MMP14, MMP28, MMP9, MMRN1, MMRN2 (PMID 25979313)
- MMS19, MMUT, MN1, MNS1, MNT, MOAP1, MOB1A, MOB3B, MON1B, MORC3, MORC4, MORN2, MORN4, MOSMO, MOSPD2, MOSPD3, MOV10, MOXD1, MPC1, MPDU1, MPDZ, MPG, MPHOSPH9, MPP2, MPPED2, MPRIP, MPZ, MREG, MRI1, MRM2, MRO, MRPL1, MRPL10, MRPL13, MRPL21, MRPL23, MRPL24, MRPL3, MRPL33, MRPL35, MRPL36, MRPL37, MRPL40, MRPL41, MRPL42, MRPL45, MRPL46, MRPL49, MRPL52, MRPL53, MRPL9, MRPS10, MRPS11, MRPS14, MRPS2, MRPS22, MRPS24, MRPS26, MRPS28, MRPS31, MRPS34, MRPS35, MRPS6, MRPS7, MRPS9, MRS2, MRTO4, MS4A6A, MSANTD3, MSH5, MSH6, MSI2, MSL1, MSL2, MSL3, MSMO1, MSRB1, MSRB2, MSRB3, MSTN, MSX1, MSX2, MT1F, MT1G, MT1X, MT2A, MTA1, MTA3, MTARC2, MTCL3, MTDH, MTERF2, MTF1, MTFP1, MTFR1, MTHFD1, MTHFD1L, MTHFD2, MTHFS, MTHFSD, MTIF3, MTMR12, MTMR2, MTMR3, MTMR4, MTMR6, MTMR9LP, MTNAP1, MTPAP, MTR, MTRES1, MTRF1, MTRFR, MTRR, MTSS2, MTTP, MTURN, MTUS1, MTX3, MUC4, MUS81, MUSTN1, MVB12A, MVB12B, MX2, MXI1, MXRA5, MXRA8, MYB, MYBBP1A, MYBL1, MYBPC1, MYC, MYCBP2, MYCT1, MYD88, MYEF2, MYF6, MYH10, MYH14, MYH9, MYL3, MYL4, MYL7, MYL9, MYLIP, MYLK, MYLK3, MYNN, MYO10 (PMID 25979313)
- MYO19, MYO1B, MYO1C, MYO3B, MYO5A, MYO5C, MYO6, MYOCD, MYT1, MZF1, MZT2B, N4BP2, N4BP2L1, NAA10, NAA15, NAA20, NAA38, NAA60, NABP1, NABP2, NAE1, NAGA, NAGK, NAGS, NALF1, NALF2, NANOS1, NANP, NANS, NAP1L1, NAP1L2, NAP1L5, NAPEPLD, NAPRT, NARF, NARS2, NAT1, NAT10, NAT14, NAT2, ASPNAT, NAV1, NAV2, NAXE, NBEA, NBEAL1, NBL1, NBN, NBR1, NCALD, NCAM1, NCAN, NCAPH, NCAPH2, NCBP3, NCCRP1, NCEH1, NCK2, NCKAP1, NCKAP1L, NCOA1, NCOA5, NCOA6, NCOA7, NCOR1, NCS1, NDC80, NDFIP1, NDFIP2, NDNF, NDRG2, NDRG3, NDRG4, NDST2, NDST3, NDST4, NDUFA1, NDUFA12, NDUFA8, NDUFA9, NDUFAB1, NDUFAF4, NDUFB2, NDUFB3, NDUFB5, NDUFB6, NDUFB9, NDUFS1, NDUFS3, NDUFS7, NDUFV1, NEAT1, NEBL, NECAB1, NECAB2, NEDD4L, NEDD9, NEFH, NEFL, NEFM, NEGR1, NEK2, NEK3, NEK6, NEK8, NELFA, NELFCD, NELL1, NELL2, NEMF, NENF, NEO1, NES, NET1, NETO1, NETO2, NEU1, NEURL1B, NEUROD1, NEUROG1, NEXN, NFATC1, NFE2L1, NFE2L2, NFE2L3, NFIA, NFKB1, NFKBIA, NFKBIL1, NFKBIZ, NFRKB, NFS1, NFU1, NFX1, NFXL1, NFYA, NFYB, NFYC, NGDN, NGEF, NGFR, NGLY1, NGRN, NHEJ1, NHLH1, NHLH2, NHS, NICN1, NICOL1, NID1 (PMID 25979313)
- NID2, NIFK, NIFK-AS1, NIN, NINJ1, NINL, NIP7, NIPA1, NIPA2, NIPAL3, NIPBL, NIPSNAP1, NIPSNAP2, NISCH, NKAIN1, NKAIN2, NKAIN3, NKAIN4, NKAPD1, NKD2, NKX2-3, NKX2-8, NLE1, NLGN1, NLN, NLRP1, NLRP7, NLRX1, NMB, NME1, NME3, NME4, NME5, NME6, NME7, NME8, NMNAT1, NMNAT2, NMRAL1, NMRK1, NMRK2, NMT1, NMU, NNT, NOA1, NOB1, NOCT, NODAL, NOG, NOL10, NOL4L, NOL7, NOL8, NOL9, NOM1, NOP10, NOP14, NOP16, NOP2, NOP53, NOP58, NOVA1, NPC1, NPDC1, NPEPL1, NPEPPS, NPFFR2, NPHP3, NPL, NPM2, NPPB, NPR2, NPRL3, NPTN, NPTX1, NPTX2, NPTXR, NPW, NPY, NPY1R, NQO2, NR1D2, NR1H3, NR2C1, NR2C2, NR2F1, NR3C2, NR4A3, NR6A1, NRARP, NRAS, NRCAM, NRDC, NRDE2, NRF1, NRG2, NRG3, NRGN, NRIP1, NRIP3, NRN1, NRP2, NRTN, NRXN1, NRXN2, NRXN3, NSD1, NSDHL, NSF, NSFL1C, NSG1, NSL1, NSMAF, NSRP1, NSUN2, NSUN3, NSUN6, NSUN7, NT5C, NT5C2, NT5C3B, NT5DC1, NTAN1, NTAQ1, NTM, NTN5, NTNG2, NTRK1, NTRK3, NUAK2, NUDCD1, NUDCD2, NUDT11, NUDT12, NUDT15, NUDT16L1, NUDT19, NUDT21, NUDT3, NUDT4, NUDT6, NUDT7, NUFIP2, NUMA1, NUMBL, NUP107, NUP155, NUP188, NUP205, NUP210 (PMID 25979313)
- NUP50, NUP62CL, NUP85, NUP88, NUP98, NUSAP1, NWD2, NXF1, NXN, NXPE3, NXPH1, NXPH2, NXT1, NXT2, OARD1, OAT, OAZ2, OBSL1, OCA2, OCEL1, OCIAD1, ODAD2, ODAD3, ODC1, ODF2, OFD1, OGA, OGDHL, OGFOD1, OGFOD3, OGT, OIT3, OLFM1, OLFM3, OLFM4, OLFML1, OLFML2A, OLFML2B, OLFML3, OLIG2, OLIG3, OMA1, ONECUT1, OPA1, OPA3, OPLAH, OPN3, OPRK1, OPTN, OR1F1, OR2H2, OR52A1, ORAI3, ORMDL1, ORMDL2, ORMDL3, OS9, OSBPL10, OSBPL1A, OSBPL3, OSBPL6, OSBPL9, OSGEPL1, OSGIN2, OSTCP1, OSTM1, OTUD6B, OTUD6B-AS1, OTULINL, OTX2, OVOL2, OXLD1, P2RX4, P2RY2, P3H1, P3H4, P4HA1, P4HA2, P4HTM, PABPC1L2B, PABPC4, PABPC4L, PABPN1, PACC1, PACRG, PADI3, PAF1, PAFAH1B1, PAGE4, PAK1, PAK2, PAK3, PAK5, PAK6, PALB2, PALD1, PALLD, PALM3, PALS1, PALS2, PAM, PAMR1, PAN2, PAN3, PANK1, PANK3, PANK4, PANX1, PAPOLG, PAPPA2, PAPSS2, PAQR3, PAQR4, PAQR5, PAQR8, PAQR9, PARD3, PARD6G, PARK7, PARN, PARP11, PARP14, PARP2, PARP9, PARVA, PATL1, PATZ1, PAWR, PAX2, PAX7, PAXIP1-DT, PBDC1, PBK, PBLD, PBRM1, PBX2, PBX3, PCAT6, PCBD1, PCBD2, PCBP1, PCBP2, PCBP3, PCBP4, PCCA, PCDH17, PCDH19, PCDH20, PCDH8, PCDH9 (PMID 25979313)
- PCDHB15, PCDHB2, PCDHB4, PCDHB7, PCGF2, PCGF5, PCK2, PCLAF, PCLO, PCMT1, PCMTD1, PCMTD2, PCNP, PCNT, PCNX2, PCNX4, PCOLCE, PCOLCE2, PCP2, PCP4, PCP4L1, PCSK1, PCSK1N, PCSK5, PCSK7, PCSK9, PCTP, PCYOX1, PCYOX1L, PDCD10, PDCD11, PDCD2L, PDCD4, PDCD4-AS1, PDCD7, PDE10A, PDE12, PDE2A, PDE3A, PDE3B, PDE4B, PDE4D, PDE4DIP, PDE5A, PDE6D, PDE7A, PDE8A, PDE8B, PDE9A, PDGFA, PDGFC, PDGFD, PDGFRA, PDGFRL, PDHA1, PDHB, PDHX, PDIA4, PDIA5, PDIA6, PDIK1L, PDK3, PDLIM1, PDLIM3, PDLIM4, PDLIM5, PDP1, PDS5A, PDSS1, PDSS2, PDXDC1, PDXK, PDYN, PDZD4, PDZRN3, PEA15, PEAK1, PEG10, PELI2, PELI3, PEMT, PENK, PEPD, PER1, PER2, PERP, PET100, PET117, PEX14, PEX19, PEX6, PEX7, PF4, PFDN5, PFDN6, PFKFB2, PFKM, PFKP, PFN2, PGAP3, PGAP4, PGBD3, PGBD5, PGCKA1, PGM1, PGM2, PGM2L1, PGM3, PGP, PGR, PGRMC1, PGRMC2, PHACTR1, PHACTR2, PHACTR3, PHACTR4, PHB1, PHC2, PHF1, PHF10, PHF11, PHF14, PHF19, PHF2, PHF21B, PHF23, PHKA2, PHKB, PHKG2, PHLDA1, PHLDA2, PHLDB2, PHLPP2, PHOX2B, PHPT1, PHTF1, PHYH, PHYHD1, PHYKPL, PI4K2A, PIAS3, PIBF1, PID1, PIDD1, PIERCE1, PIERCE2, PIEZO2, PIGA, PIGC, PIGF (PMID 25979313)
- PIGG, PIGH, PIGK, PIGM, PIGN, PIGP, PIGS, PIGV, PIGW, PIGX, PIH1D1, PIK3CA, PIK3CD, PIK3IP1, PIK3R3, PIKFYVE, PIM1, PIM3, PIN1, PIN4, PINLYP, PINX1, PIP4K2B, PIP4K2C, PIP4P2, PIPOX, PIR, PISD, PITHD1, PITPNA-AS1, PITPNC1, PITPNM1, PITRM1, PIWIL4, PKHD1, PKNOX1, PKNOX2, PKP2, PLA2G12A, PLA2G12B, PLA2G2A, PLA2G3, PLA2G4A, PLA2G7, PLAAT1, PLAC1, PLAG1, PLAU, PLAUR, PLCB1, PLCB4, PLCD1, PLCD3, PLCG1, PLCG2, PLCL2, PLCXD3, PLD1, PLEKHA1, PLEKHA3, PLEKHA5, PLEKHA8P1, PLEKHB1, PLEKHG1, PLEKHG2, PLEKHG3, PLEKHG4, PLEKHG4B, PLEKHG5, PLEKHH2, PLEKHM2, PLEKHM3, PLGRKT, PLIN2, PLIN3, PLK4, PLLP, PLN, PLOD2, PLP2, PLPP1, PLPP2, PLPP3, PLPP4, PLPP5, PLPP7, PLPPR1, PLS1, PLS3, PLTP, PLXDC1, PLXNA2, PLXND1, PM20D2, PMAIP1, PMEL, PMF1, PMM1, PMP22, PMS1, PMVK, PNISR, PNLIPRP2, PNMA1, PNMA2, PNN, PNPLA3, PNPLA8, PNPO, PNRC1, POC1B, POC5, PODXL, POFUT4, POGK, POGLUT2, POGLUT3, POGZ, POLA1, POLB, POLDIP3, POLE2, POLE4, POLI, POLR1A, POLR1H, POLR2C, POLR2D, POLR2G, POLR2L, POLR3B, POLR3E, POLR3H, POMGNT1, POMGNT2, POMP, POMT2, PON1, PON2, POP5, POPDC1, POPDC3, POT1, POU2AF3, POU3F2, POU4F1, POU4F2, POU5F1P3, POU6F1, POU6F2 (PMID 25979313)
- PPARA, PPARG, PPARGC1A, PPARGC1B, PPCS, PPDPF, PPFIA3, PPFIBP1, PPFIBP2, PPHLN1, PPIA, PPIE, PPIF, PPIP5K1, PPM1A, PPM1B, PPM1E, PPM1G, PPM1H, PPM1J, PPM1N, PPME1, PPP1CB, PPP1R12A, PPP1R14A, PPP1R14C, PPP1R15A, PPP1R15B, PPP1R17, PPP1R1A, PPP1R26, PPP1R26-AS1, PPP1R3B, PPP1R3C, PPP1R3D, PPP1R3E, PPP1R7, PPP1R8, PPP1R9A, PPP2R1B, PPP2R2C, PPP2R3A, PPP2R5B, PPP3CA, PPP3CB, PPP3CC, PPP4R1, PPP4R4, PPP6C, PPP6R3, PPRC1, PPWD1, PQBP1, PRADC1, PRAF2, PRAG1, PRAP1, PRC1, PRDM10, PRDM15, PRDM4, PRDM5, PRDM6, PRDX2, PRDX4, PRDX5, PREB, PRELID2, PRELID3A, PRELP, PREP, PREX1, PRICKLE2, PRIMA1, PRKAA2, PRKAB2, PRKAG2, PRKAG2-AS1, PRKAR1A, PRKCA, PRKCB, PRKCD, PRKCH, PRKCQ, PRKCQ-AS1, PRKCZ, PRKD1, PRKD3, PRKDC, PRKG2, PRKRA, PRKRIP1, PRMT1, PROC, PROCA1, PROCR, PROK1, PROM1, PRORSD1P, PROSER2, PRP4K, PRPF18, PRPF3, PRPF38A, PRPF39, PRPF40B, PRPH, PRPS1, PRPSAP1, PRPSAP2, PRR12, PRR14, PRR15L, PRR5L, PRRC2C, PRRG1, PRRT3, PRRX1, PRRX2, PRSS12, PRSS35, PRTFDC1, PRTG, PRXL2C, PSAP, PSIP1, PSMA2, PSMA3-AS1, PSMA5, PSMB1, PSMB10, PSMB8, PSMB9, PSMC2, PSMC3IP, PSMD1, PSMD11, PSMD12, PSMD14, PSMD3, PSMD5, PSMD6, PSMD7, PSME1, PSME3, PSMG1, PSMG3, PSPC1, PSPH, PSRC1 (PMID 25979313)
- PSTK, PSTPIP1, PTCD2, PTCH1, PTCHD1, PTDSS1, PTER, PTGDS, PTGES, PTGFRN, PTGIS, PTGS1, PTH1R, PTHLH, PTK2, PTMS, PTP4A1, PTP4A3, PTPDC1, PTPN12, PTPN13, PTPN14, PTPN21, PTPN3, PTPN5, PTPN9, PTPRF, PTPRG, PTPRG-AS1, PTPRK, PTPRM, PTPRU, PTRH2, PTRHD1, PTX3, PUDP, PUF60, PUM1, PUM2, PURA, PURB, PURG, PUS3, PUS7, PVALB, PWAR6, PWP1, PWWP2A, PWWP3A, PXK, PXN, PXN-AS1, PXYLP1, PYCARD, PYCR2, PYGL, PYM1, PYROXD1, QARS1, QDPR, QKI, QNG1, QPRT, QRFPR, QRICH1, QSER1, QSOX2, QTMAN, QTRT1, QTRT2, R3HCC1, R3HDM1, R3HDM4, RAB11B-AS1, RAB11FIP1, RAB11FIP3, RAB11FIP4, RAB11FIP5, RAB12, RAB17, RAB1A, RAB20, RAB21, RAB22A, RAB25, RAB26, RAB28, RAB29, RAB2B, RAB31, RAB32, RAB33A, RAB33B, RAB34, RAB35, RAB36, RAB37, RAB38, RAB3A, RAB3B, RAB3IP, RAB40B, RAB40C, RAB5A, RAB5B, RAB5C, RAB5IF, RAB6B, RAB7A, RAB9B, RABEP1, RABEP2, RABEPK, RABGAP1L, RABGEF1, RAC2, RAC3, RACGAP1, RAD1, RAD18, RAD51B, RAD51C, RADIL, RADX, RAE1, RAF1, RAI1, RAI14, RAI2, RALBP1, RALGAPA1, RALGDS, RALGPS1, RALGPS2, RALY, RAP1GAP, RAP2C, RAPGEF2, RAPGEF5, RAPH1, RARRES1, RARS2, RASA1, RASA2, RASAL2, RASD1, RASGEF1A, RASGRP1, RASGRP2, RASGRP3 (PMID 25979313)
- RASL10A, RASL10B, RASL11B, RASL12, RASSF1, RASSF4, RAVER2, RBBP4, RBBP6, RBBP9, RBFA, RBFOX1, RBFOX2, RBFOX3, RBIS, RBM12, RBM14, RBM15, RBM20, RBM22, RBM24, RBM28, RBM3, RBM34, RBM38, RBM39, RBM4, RBM41, RBM47, RBM48, RBM5, RBM7, RBMS3, RBMX2, RBMXL1, RBP1, RBP4, RBP7, RBPJ, RBPMS, RC3H1, RCAN1, RCAN2, RCBTB2, RCC1, RCC2, RCCD1, RCHY1, RCL1, RCN2, RCN3, RCOR2, RD3, RDH10, RDH11, RDH12, RDH13, RDH14, REC8, RECQL4, RECQL5, REEP1, REEP4, REEP5, REEP6, RELCH, RELL1, REPIN1, RER1, RERE, RERG, RESF1, RET, RETREG1, RETREG3, RETSAT, REV1, REXO2, RFC3, RFFL, RFK, RFLNB, RFTN1, RFTN2, RFX2, RFX5, RFX6, RFX7, RGCC, RGL1, RGL2, RGS10, RGS13, RGS14, RGS17, RGS2, RGS4, RHAG, RHBDD1, RHBDF1, RHBDL3, RHEB, RHEBL1, RHOB, RHOBTB1, RHOBTB2, RHOBTB3, RHOD, RHOF, RHOH, RHOJ, RHOQ, RHOT1, RHOU, RHPN1, RHPN2, RIC8B, RICTOR, RIGI, RIIAD1, RILPL1, RILPL2, RIMBP2, RIMS2, RIMS3, RIOK3, RIPOR1, RIPOR3, RIPPLY3, RIT1, RLN2, RMC1, RMDN1, RMDN3, RMI1, RMND1, RMP64, RNASE1, RNASE4, RNASEH1-DT, RNASEH2C, RNASEK, RNASET2, RNF111, RNF113A, RNF115, RNF125, RNF128, RNF13, RNF135 (PMID 25979313)
- RNF139, RNF14, RNF141, RNF145, RNF146, RNF157, RNF168, RNF169, RNF175, RNF182, RNF187, RNF19A, RNF19B, RNF212, RNF214, RNF217, RNF24, RNF34, RNF38, RNF40, RNF43, RNF44, RNF6, RNFT1, RNFT2, RNLS, RNMT, ROBO1, ROBO2, ROGDI, ROR2, RORA, RPA3, RPAIN, RPAP2, RPF1, RPF2, RPGRIP1L, RPL22, RPL22L1, RPL27A, RPL28, RPL3, RPL30, RPL31, RPL39L, RPP14, RPP21, RPP25, RPP25L, RPP30, RPP40, RPPH1, RPRD1B, RPRD2, RPRM, RPRML, RPS14, RPS27L, RPS6KA2, RPUSD4, RRAGA, RRAGC, RRAGD, RRAS, RRAS2, RRM2, RRM2B, RRN3, RRP12, RRP15, RRP36, RRP8, RRS1, RSAD1, RSL24D1, RSPH9, RSPO3, RSU1, RTCA, RTCB, RTKN, RTL10, RTN1, RTN2, RTN3, RTN4, RTN4IP1, RTN4RL1, RUBCN, RUBCNL, RUFY1, RUFY3, RUNDC3A, RUNDC3B, RUNX1T1, RUNX3, RUSC1, RUVBL1, RUVBL2, RWDD1, RWDD2A, RXRA, RXRB, RYK, RYR3, S100A2, S100A3, S100A4, S100B, S100PBP, S1PR5, SAAL1, SACM1L, SACS, SAFB2, SALL2, SALL3, SAMD11, SAMD13, SAMD3, SAMD4A, SAMD5, SAMSN1, SAMTOR, SAP30L, SAPCD1, SAPCD2, SAR1B, SARS1, SARS2, SASH1, SAT2, SATB1, SATB2, SAYSD1, SBNO1, SBSPON, SCAF11, SCAF4, SCAF8, SCAI, SCAMP3, SCAPER, SCARA3, SCARA5, SCARB1, SCARF1, SCCPDH, SCD (PMID 25979313)
- SCD5, SCFD2, SCG2, SCG3, SCG5, SCGB3A2, SCHIP1, SCIN, SCLY, SCML1, SCN1A, SCN3A, SCN3B, SCN5A, SCN9A, SCNN1A, SCOC, SCPEP1, SCRG1, SCRN1, SCRN2, SCUBE2, SCUBE3, SCYL2, SCYL3, SDC2, SDC3, SDCBP, SDCBP2, SDCCAG8, SDE2, SDF2L1, SDHAF2, SDHAF3, SDHAF4, SDK1, SDR39U1, SDSL, SEC11C, SEC16A, FUT2BP, SEC22A, SEC22C, SEC23IP, SEC24A, SEC24B, SEC31A, SEC61A2, SEH1L, SEL1L, SEL1L3, SELENBP1, SELENOH, SELENOK, SELENOM, SELENOW, SEMA3A, SEMA3C, SEMA3E, SEMA3F, SEMA3G, SEMA4C, SEMA4F, SEMA5B, SEMA6A, SEMA6D, SENP6, SEPHS1, SEPHS2, SEPSECS, SEPTIN10, SEPTIN2, SEPTIN4, SEPTIN6, SEPTIN8, SEPTIN9, SERAC1, SERHL2, SERINC1, SERINC5, SERP2, SERPINA5, SERPINB1, SERPINB9, SERPIND1, SERPINE1, SERPINE2, SERPINF1, SERPING1, SERPINH1, SERPINI1, SERTAD4, SERTM1, SESN1, SET, SETD1B, SETD6, SETD9, SETDB1, SETMAR, SEZ6L2, SF3A1, SF3A2, SF3B3, SF3B5, SFN, SFR1, SFRP1, SFXN2, SFXN3, SFXN4, SGCB, SGCE, SGCG, SGF29, SGK1, SGK3, SGMS2, SGO2, SGSH, SH2B3, SH2D5, SH3BGR, SH3BGRL, SH3BGRL2, SH3BP2, SH3BP4, SH3BP5, SH3D19, SH3GL2, SH3GL3, SH3GLB1, SH3KBP1, SH3PXD2A, SH3RF1, SH3RF3, SH3YL1, SHANK2, SHANK3, SHC1, SHFL, SHISA2, SHISA3, SHISA9, SHISAL1, SHKBP1, SHLD1, SHOX2, SHQ1, SHROOM3 (PMID 25979313)

Compound: Valproic Acid (MeSH D014635)
